biotin metabolism in Clostridium acetobutylicum ATCC 824
Subsystem of OptFlux repository model iCAC490, a genome-scale metabolic model of Clostridium acetobutylicum ATCC 824. It holds 3 reactions and 3 genes.

- S-Adenosyl-L-methionine + 1.44 H+ + 8-Amino-7-oxononanoate ⇌ 7,8-Diaminononanoate + S-Adenosyl-4-methylthio-2-oxobutanoate in the cytoplasm. S-Adenosyl-L-methionine:8-amino-7-oxononanoate aminotransferase (EC 2.6.1.62), encoded by CAC1362.
- ATP + CO2 + 7,8-Diaminononanoate ⇌ ADP + Orthophosphate + 3.04 H+ + Dethiobiotin in the cytoplasm. 7,8-Diaminononanoate:carbon-dioxide cyclo-ligase (EC 6.3.3.3), encoded by CAC1361.
- 2 S-Adenosyl-L-methionine + 2 H+ + Sulfur + Dethiobiotin + 2 e- ⇌ 2 L-Methionine + Biotin + 2 5'-Deoxyadenosine in the cytoplasm. dethiobiotin:sulfur sulfurtransferase (EC 2.8.1.6), encoded by Unassigned.